INHBA (inhibin, beta A)
Signalling relations curated in SPIKE. Organism: Homo sapiens.

- Member of: Inhibin (complex); Activin (complex); INHBs (family)
- Interacts with: ENG (IP) [PMID 16189514]; ACVR1 (IP) [PMID 16189514]; INHA (IP) [PMID 16189514]; ACVR1B (IP) [PMID 16189514]